Valine, leucine and isoleucine degradation in Geobacter metallireducens
Subsystem of Feist2014 - Geobacter metallireducens GS-15 metabolism (BioModels MODEL2204190002), a genome-scale metabolic model of Geobacter metallireducens. It holds 7 reactions and 9 genes.

- 3-Methylbut-2-enoyl-CoA + ATP + Bicarbonate → 3-Methylglutaconyl-CoA + ADP + H+ + Phosphate in the cytosol. methylcrotonoyl-CoA carboxylase (EC 6.4.1.4), encoded by Gmet_3292 and Gmet_3290.
- 3-Methylglutaconyl-CoA + H2O ⇌ Hydroxymethylglutaryl-CoA in the cytosol. methylglutaconyl-CoA hydratase (EC 4.2.1.18), encoded by Gmet_3291.
- Hydroxymethylglutaryl-CoA → Acetoacetate + Acetyl-CoA in the cytosol. hydroxymethylglutaryl-CoA lyase (EC 4.1.3.4), encoded by Gmet_3293.
- 2-Oxobutanoate + CoA + NAD+ → CO2 + NADH + Propanoyl-CoA in the cytosol. 2-Oxobutanoate dehydrogenase, cytosolic (EC 1.2.7.2), encoded by (Gmet_2509 and Gmet_2510 and Gmet_2511 and Gmet_2764) or (Gmet_2509 and Gmet_2510 and Gmet_2511 and Gmet_1896).
- 4-Methyl-2-oxopentanoate + CoA + NAD+ → CO2 + Isovaleryl-CoA + NADH in the cytosol. 2-oxoisovalerate dehydrogenase (acylating; 4-methyl-2-oxopentaoate) (EC 1.2.1.25), encoded by (Gmet_2509 and Gmet_2510 and Gmet_2511 and Gmet_2764) or (Gmet_2509 and Gmet_2510 and Gmet_2511 and Gmet_1896).
- 3-Methyl-2-oxobutanoate + CoA + NAD+ → CO2 + Isobutyryl-CoA + NADH in the cytosol. 2-oxoisovalerate dehydrogenase (acylating; 3-methyl-2-oxobutanoate) (EC 1.2.1.25), encoded by (Gmet_2509 and Gmet_2510 and Gmet_2511 and Gmet_2764) or (Gmet_2509 and Gmet_2510 and Gmet_2511 and Gmet_1896).
- (S)-3-Methyl-2-oxopentanoate + CoA + NAD+ → 2-Methylbutanoyl-CoA + CO2 + NADH in the cytosol. 2-oxoisovalerate dehydrogenase (acylating; 3-methyl-2-oxopentanoate) (EC 1.2.1.25), encoded by (Gmet_2509 and Gmet_2510 and Gmet_2511 and Gmet_2764) or (Gmet_2509 and Gmet_2510 and Gmet_2511 and Gmet_1896).